Codeine
Rattus norvegicus, Comparative Toxicogenomics Database, MeSH D003061

Codeine binds to protein:
- Oprd1, Oprk1, Oprm1 (PMID 7562497)
